# GJA5
Organism: Homo sapiens
Protein name: Gap junction alpha-5 protein

Ligands in cell-cell communication lists:
- GJA5 (Gap junction alpha-5 protein): listed by CellChatDB v2, CellPhoneDB v5, NeuronChatDB; GAP signalling; cell-cell contact; Adhesion by GAP junction; gap-gap; Gap junction protein; PMID 32532966, 15094344
- GJA1 (Gap junction alpha-1 protein): listed by CellChatDB v2, CellPhoneDB v5; GAP signalling; cell-cell contact; Adhesion by GAP junction; gap-gap; PMID 32532966, 15094344
- GJA3 (Gap junction alpha-3 protein): listed by CellChatDB v2, CellPhoneDB v5; GAP signalling; cell-cell contact; Adhesion by GAP junction; gap-gap; PMID 32532966, 15094344
- GJC1 (Gap junction gamma-1 protein): listed by CellChatDB v2, CellPhoneDB v5; GAP signalling; cell-cell contact; Adhesion by GAP junction; gap-gap; PMID 32532966, 15094344
- Calcium: listed by MEBOCOST; metabolite channel
- Octanol: listed by MetaLinksDB; metabolite inhibition